Organism: Homo sapiens

Complexes listed under this subunit:
[this subunit] x4 [PDB; PDB:3mce]
HT_DM_Cluster281: NKX6-3, [this subunit], NACAD, NKX6-1, NKX6-2, NACA2 [Compleat; PMID 22036573]
nascent polypeptide-associated complex: [this subunit], NACAD, BTF3, BTF3L4, NACA2 [Compleat; PMID 10219998]
Nascent polypeptide-associated complex: BTF3, [this subunit] [ComplexPortal, PDB; PMID 14755292, 23604074; PDB:3lkx, PDB:3mcb]

Subunit: NACA